Class: enzyme

Ligands:
- Approved drug: ceritinib (inhibitor, inhibition; pIC50 7.6; human; PMID 23742252)
- compound 20 [PMID: 30998356] (inhibitor, inhibition; pIC50 6.7; human; PMID 30998356)

Target: testis specific serine kinase 1B
Family: Testis specific kinase (TSSK) family
Genes: human TSSK1B; mouse Tssk1; rat Tssk1b